Toluene: biotransformation pathway (enviPath, EAWAG-BBD)

Toluene (methylbenzene) is an aromatic hydrocarbon natural product of diagenic origin and an important commercial chemical. It is, for example, commonly used as a paint thinning agent and in other solvent applications. The BTEX mixtures referred to in bioremediation applications contain benzene, ethylbenzene, TOLUENE, and xylenes. The biodegradation of toluene has been well-studied at the molecular level and it, thus, serves as one of the principal models for understanding the mechanisms of bacterial benzene ring metabolism. This page shows only its aerobic pathway. The anaerobic degradation of toluene is documented elsewhere in the EAWAG-BBD. An alternate pathway for the degradation of 3-hydroxytoluene (m-cresol) by P. alcaligenes and P. putida is presented in the m-Cresol Pathway. Toluene degradation can be initiated by oxidation of the methyl group ([http://www.ncbi.nlm.nih.gov/pubmed/1327782|Shaw and Harayama, 1992]), ring monooxidation at positions 2, 3, or 4 ([http://www.ncbi.nlm.nih.gov/pubmed/7538275|Shields et al., 1995], [http://www.ncbi.nlm.nih.gov/pubmed/8206853|Olsen et al., 1994], and [http://www.ncbi.nlm.nih.gov/pubmed/1885512|Yen et al., 1991]), or ring 2,3-dioxidation ([http://www.ncbi.nlm.nih.gov/pubmed/3365392|Wackett et al., 1988]). The enzyme that starts the ring dioxidation branch of this pathway, toluene 1,2-dioxygenase, has many other catalytic abilities, which are documented in a table of the Reactions of Toluene 1,2-Dioxygenase.

Transformation steps:
1. Toluene (CC1=CC=CC=C1) => Benzyl alcohol (C1=CC=C(C=C1)CO)
2. Toluene (CC1=CC=CC=C1) => Toluene-cis-1,2-dihydrodiol (CC1=CC=C[C@H]([C@H]1O)O)
3. Toluene (CC1=CC=CC=C1) => 3-Hydroxytoluene (CC1=CC=CC(=C1)O); rule bt0012-4164 SMIRKS [H][c:1]1[c:8]([H])[c:4](!@-[#6:9])[c:5]([H])[c:6]([H])[c:7]1[H]>>[#6:9]!@-[c:4]1[c:5]([H])[c:6]([H])[c:7]([H])[c:1](-[#8]([H]))[c:8]1[H]
4. Toluene (CC1=CC=CC=C1) => 2-Hydroxytoluene (CC1=C(C=CC=C1)O); rule bt0011-4163 SMIRKS [H][c:2]1[c:7]([H])[c:6]([H])[c:5]([H])[c:4]([H])[c:8]1!@-[#6:9]>>[#6:9]!@-[c:8]1[c:4]([H])[c:5]([H])[c:6]([H])[c:7]([H])[c:2]1-[#8]([H])
5. Toluene (CC1=CC=CC=C1) => 4-Hydroxytoluene (CC1=CC=C(C=C1)O); rule bt0013-4165 SMIRKS [H][c:1]1[c:6]([H])[c:7]([H])[c:4](!@-[#6:9])[c:5]([H])[c:8]1[H]>>[#6:9]!@-[c:4]1[c:7]([H])[c:6]([H])[c:1](-[#8]([H]))[c:8]([H])[c:5]1[H]
6. Benzyl alcohol (C1=CC=C(C=C1)CO) => Benzaldehyde (C1=CC=C(C=C1)C=O); rule bt0001-3568 SMIRKS [H][#8:2][C:1]([H:5])([H])[#1,#6:6]>>[H:5][#6:1](-[#1,#6:6])=[O:2]
7. Toluene-cis-1,2-dihydrodiol (CC1=CC=C[C@H]([C@H]1O)O) => 3-Methylcatechol (CC1=CC=CC(=C1O)O); rule bt0255-2690.4 SMIRKS [#6:9]:[#6:10]@-[C:6]([H])([#8:2][H:11])[C:5]([H])(@-[#6:7]:[#6:8])[#8:1][H:12]>>[H:12][#8:1]-[#6:5](-[#6:7]:[#6:8])=[#6:6](-[#8:2][H:11])-[#6:10]:[#6:9]
8. 3-Hydroxytoluene (CC1=CC=CC(=C1)O) => 3-Methylcatechol (CC1=CC=CC(=C1O)O); rule bt0014-4215 SMIRKS [H][c:1]1[c:8][#6,#7;a:7][c:6][c:5][c:4]1-[#8;!$([O;H1]c1cccc([O;H1])c1):9][H]>>[#8:9]([H])-[c:4]1[c:5][c:6][#6,#7;a:7][c:8][c:1]1-[#8]([H])
9. 2-Hydroxytoluene (CC1=C(C=CC=C1)O) => 3-Methylcatechol (CC1=CC=CC(=C1O)O); rule bt0014-4215 SMIRKS [H][c:1]1[c:8][#6,#7;a:7][c:6][c:5][c:4]1-[#8;!$([O;H1]c1cccc([O;H1])c1):9][H]>>[#8:9]([H])-[c:4]1[c:5][c:6][#6,#7;a:7][c:8][c:1]1-[#8]([H])
10. 4-Hydroxytoluene (CC1=CC=C(C=C1)O) => 4-Hydroxybenzaldehyde (C1=C(C=CC(=C1)O)C=O)
11. Benzaldehyde (C1=CC=C(C=C1)C=O) => Benzoate (C1=CC=C(C=C1)C(=O)[O-]); rule bt0003-1196 SMIRKS [H][#6:1](-[#6:5])=[O:4]>>[#6:5]-[#6:1](-[#8-])=[O:4]
12. 3-Methylcatechol (CC1=CC=CC(=C1O)O) => cis,cis-2-Hydroxy-6-oxohept-2,4-dienoate (CC(=O)/C=C\C=C(/C(=O)[O-])\O)
13. 4-Hydroxybenzaldehyde (C1=C(C=CC(=C1)O)C=O) => 4-Hydroxybenzoate (C1=C(C=CC(=C1)O)C(=O)[O-]); rule bt0003-1196 SMIRKS [H][#6:1](-[#6:5])=[O:4]>>[#6:5]-[#6:1](-[#8-])=[O:4]
14. cis,cis-2-Hydroxy-6-oxohept-2,4-dienoate (CC(=O)/C=C\C=C(/C(=O)[O-])\O) => cis-2-Hydroxypenta-2,4-dienoate (C=C/C=C(\C(=O)[O-])/O)
15. cis-2-Hydroxypenta-2,4-dienoate (C=C/C=C(\C(=O)[O-])/O) => 4-Hydroxy-2-oxovalerate (CC(CC(=O)C(=O)[O-])O)
16. 4-Hydroxy-2-oxovalerate (CC(CC(=O)C(=O)[O-])O) => Acetaldehyde (CC=O)